A Mathematical Model Of Cardiocyte Ca2+ Dynamics (CellML model)

Publication: PMID 10866940

This is the original unchecked version of the model imported from the previous CellML model repository, 24-Jan-2006.
The regulation of cytosolic Ca2+ concentration, [Ca2+]c, in cardiac myocytes has been recognised to be the predominant determinant of cardiac contraction and relaxation dynamics. Several models have been developed to describe [Ca2+]c regulation in cardiac myocytes and these have evolved to the point where they are able to predict intracellular Ca2+ dynamics under experimental conditions.
In their 2000 study, Steven M. Snyder, Bradley M. Palmer and Russell L. Moore published a detailed mathematical model describing cardiocyte Ca2+ dynamics with a novel representation of sarcoplasmic reticular Ca2+ control (see the figure below). The mathematical representation of the Ca2+ regulatory mechanisms of a rat cardiac myocyte included a set of six differential equations.
The complete original paper reference is cited below:
A Mathematical Model of Cardiocyte Ca2+ Dynamics with a Novel Representation of Sarcoplasmic Reticular Ca2+ Control, Steven M. Snyder, Bradley M. Palmer and Russell L. Moore, 2000, Biophysical Journal, 79, 94-115. PubMed ID: 10866940

Component Ca_influx_across_the_SR
  values: k1 = 0.2 first order rate constant
  r_rxn_1 = k1 * (Ca_e - Ca_f)
  reaction: Ca_e (reactant), Ca_f (product), r_rxn_1 (rate)
Component Ca_movement_through_the_SRRC
  values: k_on1 = 2e+09 second order rate constant, k_off1 = 1400 first order rate constant, k_on2 = 1.3e+07 second order rate constant, k_off2 = 3.9 first order rate constant, k_s = 9 first order rate constant
  r_rxn_2 = k_on1 * Ca_f * S1 - k_off1^2 / (k_on1 * Ca_f) * Ca_2_S1
  r_rxn_3 = k_on2 * Ca_f * S2 - k_off2 * Ca_S2
  r_o = cas1 * (1 - cas2)
  d(cas1)/dtime = k_on1 * Ca_f * (1 - cas1) - k_off1^2 / (k_on1 * Ca_f) * cas1
  d(cas2)/dtime = k_on2 * Ca_f * (1 - cas2) - k_off2 * cas2
  r_rxn_4 = k_s * r_o * (Ca_s - Ca_f)
  reaction: Ca_f (reactant), S1 (reactant), Ca_2_S1 (product), r_rxn_2 (rate)
  reaction: Ca_f (reactant), S2 (reactant), Ca_S2 (product), r_rxn_3 (rate)
  reaction: Ca_s (reactant), Ca_f (product), r_rxn_4 (rate)
Component Ca_efflux_across_the_SR_by_NaCa_exchange
  values: Km_NaCaX = 3.6e-05 molar, Vmax_NaCaX = 0.0012 flux
  r_rxn_5 = Vmax_NaCaX * Ca_f / (Km_NaCaX + Ca_f)
  reaction: Ca_f (reactant), Ca_e (product), r_rxn_5 (rate)
Component Ca_movement_between_the_fuzzy_space_and_cytosol
  values: kf = 2500 first order rate constant
  r_rxn_6 = kf * (Ca_f - Ca_c)
  reaction: Ca_f (reactant), Ca_c (product), r_rxn_6 (rate)
Component Ca_uptake_by_SR_Ca_ATPase
  values: Km_s = 2.5e-07 molar, Vmax_s = 0.000525 flux
  r_rxn_7 = Vmax_s * (Ca_c^2 - Ca_s^2 / 7000^2) / (Km_s^2 + Ca_c^2 + Ca_s^2 / 7000^2)
  reaction: Ca_c (reactant), Ca_s (product), r_rxn_7 (rate)
Component Ca_buffering_in_the_SR
  values: K_ons = 8772 second order rate constant, K_offs = 5.59654 first order rate constant, Bmax_s = 0.008 molar
  r_rxn_8 = K_ons * Ca_s * (Bmax_s - Ca_CSQ) - K_offs * Ca_CSQ
  reaction: Ca_s (reactant), Ca_CSQ (product), r_rxn_8 (rate)
Component fuzzy_space_calcium
  values: Rt = 1.5e-07 molar, Bmax_f1 = 0.0002 molar, Bmax_f2 = 0.0011 molar, Kb_f1 = 1.7e-05 molar, Kb_f2 = 1.3e-05 molar, V_f = 0.0013
  d(Ca_f)/dtime = (r_rxn_4 - (Rt * (dcas1_dt + dcas2_dt) + r_rxn_6 + r_rxn_5) + r_rxn_1) / (Bmax_f1 * Kb_f1 / (Ca_f1 + Kb_f1)^2 + Bmax_f2 * Kb_f2 / (Ca_f2 + Kb_f2)^2 + V_f)
Component cytosolic_calcium
  values: Ca_c = 1e-07 molar, Bmax_c = 0.00012 molar, Kb_c = 9.6e-07 molar, V_c = 0.9287
  d(Ca_c)/dtime = (r_rxn_6 - r_rxn_7) / (Bmax_c * Kb_c / (Ca_c + Kb_c)^2 + dye_c * Kb_dye / (Ca_c + Kb_dye)^2 + V_c)
Component SR_calcium
  values: V_s = 0.07
  d(Ca_s)/dtime = (r_rxn_7 - r_rxn_4) / (V_s - r_rxn_8)
Component extracellular_calcium
  d(Ca_e)/dtime = delta_Ca_e_rxn_1 + delta_Ca_e_rxn_5
Component calsequestrin_bound_calcium
  d(Ca_CSQ)/dtime = delta_Ca_CSQ_rxn_8
Component SRRC_fast_activating_binding_site
  d(S1)/dtime = delta_S1_rxn_2
Component SRRC_slow_inactivating_binding_site
  d(S2)/dtime = delta_S2_rxn_3
Component Ca_bound_to_the_SRRC_fast_activating_binding_site
  d(Ca_2_S1)/dtime = delta_Ca_2_S1_rxn_2
Component Ca_bound_to_the_SRRC_slow_inactivating_binding_site
  d(Ca_S2)/dtime = delta_Ca_S2_rxn_3